12-ketolithocholic acid
Rattus norvegicus, Comparative Toxicogenomics Database, MeSH C031930

Effects on cell and tissue processes:
- [Cholic Acid affects bile acid metabolic process] which results in increased abundance of 12-ketolithocholic acid, in Feces (PMID 35584729)
- [Cholic Acid affects bile acid metabolic process] which results in increased abundance of 12-ketolithocholic acid, in Cecum, Gastrointestinal Contents (PMID 35584729)
- [Cholic Acid affects bile acid metabolic process] which results in increased abundance of 12-ketolithocholic acid, in Colon, Gastrointestinal Contents (PMID 35584729)
- [paclobutrazol affects linoleic acid metabolic process] which results in decreased abundance of 12-ketolithocholic acid, in Serum (PMID 35298131)
- [Copper Sulfate affects regulation of metabolic process] which results in decreased abundance of 12-ketolithocholic acid, in Feces (PMID 32027963)
